NCOR2: pathway-derived functional interactions
Reactome functional interaction network. Organism: Homo sapiens.

NCOR2 acts on [activation, same complex, shared input] H4C1, PPARG.
NCOR2 acts on [activation] CBX1, DAXX, EED, EZH2, MEF2C, PML, RBBP4, RBBP7, SUZ12.
NCOR2 acts on [catalysis, shared input] RPS27A, UBA52, UBB, UBC.
NCOR2 acts on and is inhibited (-) by [activation, inhibition] TRIM28.
NCOR2 inhibits (-) [inhibition] HES4, HES5, HEYL.
NCOR2 inhibits (-) and is acted on by [activation, catalysis, inhibition, shared input] NOTCH1.
NCOR2 inhibits (-) and is acted on by [activation, inhibition, same complex, shared input] PPARA.
NCOR2 inhibits (-) and is acted on by [activation, inhibition, shared input] CARM1, CHD9, CREBBP, EP300, HELZ2, MAML1, MAML2, MED1, NCOA1, NCOA2, NCOA6, SMARCD3, TGS1.
NCOR2 inhibits (-) and is acted on by [activation, inhibition] CEBPA.
NCOR2 inhibits (-) and is acted on by [catalysis, inhibition] NOTCH3.
NCOR2 is acted on by [activation, same complex, shared input] RBPJ, RXRA, TBL1X, TBL1XR1.
NCOR2 is acted on by [activation] AKT1, CDK5, MAPK1, MAPK3, RB1, SIRT1.
NCOR2 is acted on by [catalysis, same reaction, shared input] UBE2I.
NCOR2 is acted on by [catalysis, shared input] SUMO1.
NCOR2 is functionally linked, without direction, to [same complex, same reaction, shared input] HDAC4.
NCOR2 is functionally linked, without direction, to [same complex, shared input] AR, ESR1, ESR2, ESRRA, ESRRB, ESRRG, H3-3A, H3C1, H3C15, HDAC1, HDAC10, HDAC3, HDAC5, HDAC7, HDAC9, HNF4A, HNF4G, MECP2, NCOR1, NR0B1, NR0B2, NR1D1, NR1D2, NR1H2, NR1H3, NR1H4, NR1I2, NR1I3, NR2C1, NR2C2, NR2C2AP, NR2E1, NR2E3, NR2F1, NR2F6, NR3C1, NR3C2, NR4A1, NR4A2, NR4A3, NR5A1, NR5A2, NR6A1, NRBF2, NRBP1, PGR, PPARD, RARA, RARB, RARG, RORA, RORB, RORC, RXRB, RXRG, SKI, SKIL, SMAD2, SMAD3, SMAD4, SNW1, THRA, THRB, VDR.
NCOR2 is functionally linked, without direction, to [same complex] GPS2, HTT, SIN3B.
NCOR2 is functionally linked, without direction, to [same reaction] CALM3, TNF, TNFRSF1A.
NCOR2 is functionally linked, without direction, to [shared input] CCNC, CDK19, CDK8, FABP1, FABP4, FAM120B, MED10, MED11, MED12, MED13, MED13L, MED14, MED15, MED16, MED17, MED18, MED19, MED20, MED21, MED22, MED23, MED24, MED25, MED26, MED27, MED28, MED29, MED30, MED31, MED4, MED6, MED7, MED8, MED9, NCOA3, NRIP1, PPARGC1A, THRAP3.
NCOR2 is inhibited by (-) [inhibition] CAMK4, PRKACA.